Pathway: CDP-diacylglycerol degradation
Organism: Escherichia coli (strain K12 / MC4100 / BW2952)

Class: Phospholipid metabolism

Sub-pathway: phosphatidate from CDP-diacylglycerol
Step 1 of 1: CDP-diacylglycerol pyrophosphatase, gene cdh (BWG_3587), UniProt C5A085, EC 3.6.1.26
  a CDP-1,2-diacyl-sn-glycerol + H2O = a 1,2-diacyl-sn-glycero-3-phosphate + CMP + 2 H(+) [RHEA:15221]
  Location: Cell inner membrane; Single-pass membrane protein
  Evidence for the pathway: by sequence model
